EC 5.1.3.2: UDP-glucose 4-epimerase (BRENDA) (part 4 of 7)
Reaction: UDP-alpha-D-glucose = UDP-alpha-D-galactose

Protein in Kluyveromyces marxianus: studied in [Gabrial 1975, Ray 1992, Bhattacharyya 1993, Mukherji 1992, Majumdar 1998, Brahma 2004, Nayar 2004, Brahma 2009]
Natural substrates and products in Kluyveromyces marxianus: UDP-alpha-D-glucose <=> UDP-alpha-D-galactose [Brahma 2009]
Substrates and products in Kluyveromyces marxianus: UDP-galactose -> UDP-glucose [Gabrial 1975, Ray 1992, Bhattacharyya 1993, Mukherji 1992, Majumdar 1998, Brahma 2004]; the epimerase shows associated mutarotase activity distinct from the constitutively formed mutarotase activity. Both activities exist in two functionally independent domains [Brahma 2004]; UDP-alpha-D-glucose <=> UDP-alpha-D-galactose (reaction mechanism modelling, overview) [Brahma 2009]
Cofactors in Kluyveromyces marxianus: NAD+ (contains one molecule of NAD+ per dimer) [Bhattacharyya 1993]; NAD+ (one mol firmly bound per dimer) [Majumdar 1998]; NAD+ (1.78 mol of NAD+ per dimer. Each subunit is independently capable of being associated with one molecule of NAD+, suggestive of two NAD+ binding sites of epimerase per dimer) [Nayar 2004]; NAD+ (one ligand bound per subunit) [Brahma 2009]
Inhibitors (-) in Kluyveromyces marxianus: 2',3'-O-(2,4,6-Trinitrocyclohexadienylidene)uridine 5'-monophosphate (powerful reversible inhibitor) [Ray 1992]; 5'-UMP (competitive) [Ray 1992]; diethyldicarbonate (reversal of inhibition by hydroxylamine. Modification of 1 essential histidine residue is responsible for loss in catalytic activity) [Mukherji 1992]; 5'-UMP (strong, competitive) [Majumdar 1998]; L-arabinose (on treatment with L-arabinose, 2 mM, in presence of UMP, 0.5 mM, both the native enzyme and the reconstituted enzyme are inactivated at an indistinguishable rate of inactivation) [Majumdar 1998]; PCMB (dissociates the native epimerase into inactive mercurated monomers, reconstitution of the functional holoenzyme is done by reduction with dithiothreitol and addition of extra NAD+, reactivation is most effective at pH 8.1) [Majumdar 1998]; UDP (5.0 mM, 25% inhibition) [Brahma 2004]; UMP (5.0 mM, 44% inhibition) [Brahma 2004]; UTP (5.0 mM, 13% inhibition) [Brahma 2004]; 5'-UMP (string competitive inhibitor. The enzyme contains 0.77 mol of 5'-UMP per dimer) [Nayar 2004]; 5'-UMP (a competitive, irreversible inhibitor, binds per dimer of epimerase as isolate and causes inactivation, transition profiles indicate the existence of a stable intermediate with one inhibitor-binding site remaining unoccupied. Reductive inhibition of this intermediate reduces the activity to 58% with modification of one catalytic site, negative cooperativity, inhibition mechanism, overview. Protective effect of 5'-UMP against modification of the arginine located at the catalytic site by 1,2-cyclohexanedione) [Brahma 2009]; galactose [Brahma 2009]; glucose [Brahma 2009]; L-arabinose (reductive inhibition) [Brahma 2009]; UDP [Brahma 2009]; UTP [Brahma 2009]
Ki in Kluyveromyces marxianus: 0.1 mM for 5'-UMP (25°C, pH 8.8) [Majumdar 1998]
KM in Kluyveromyces marxianus: 0.1 mM for UDPgalactose (native and renatured enzyme) [Bhattacharyya 1993]; 0.11 mM for UDP-galactose (25°C, pH 8.8) [Majumdar 1998]; biphasic Michaelis-Menten kinetics, kinetic patterns, overview. Michaelis-Menten relationship of the monomeric epimerase shows hyperbolic dependency [Brahma 2009]
Specific activity in Kluyveromyces marxianus: 73 µmol/min/mg [Brahma 2004]
Subunits in Kluyveromyces marxianus: dimer (2 * 60000, enzyme exists in an active dimeric and an active tetrameric form) [Gabrial 1975]; tetramer (4 * 60000, enzyme exists in an active dimeric and an active tetrameric form) [Gabrial 1975]; dimer (2 * 75000) [Majumdar 1998]; dimer (2 * 75000, SDS-PAGE) [Brahma 2004]; dimer [Nayar 2004]; homodimer (a homodimer, containing one catalytic site and one NAD+ as cofactor per subunit, not showing fast association-dissociation) [Brahma 2009]
Molecular weight in Kluyveromyces marxianus: 60000 Da (2 * 60000, enzyme exists in an active dimeric and an active tetrameric form) [Gabrial 1975]; 60000 Da (4 * 60000, enzyme exists in an active dimeric and an active tetrameric form) [Gabrial 1975]; 120000 Da (sedimentation equilibrium measurement, addition of NAD+, active dimeric enzyme form) [Gabrial 1975]; 240000 Da (sedimentation equilibrium measurement, addition of NAD+, 0.01 M Tris buffer with cations, active tetrameric form) [Gabrial 1975]; 158000 Da (gel filtration) [Bhattacharyya 1993, Majumdar 1998]; 75000 Da (2 * 75000) [Majumdar 1998]; 75000 Da (2 * 75000, SDS-PAGE) [Brahma 2004]
Thermal stability in Kluyveromyces marxianus: 20 °C (pH 7.0, 4 h stable, native enzyme) [Bhattacharyya 1993]
Stability in Kluyveromyces marxianus: PCMB dissociates the native epimerase into inactive mercurated monomers, reconstitution of the functional holoenzyme is done by reduction with dithiothreitol and addition of extra NAD+, reactivation is most effective at pH 8.1 [Majumdar 1998]; when trypsinized in the presence of 2.5 mM 5'-UMP, the mutarotase activity is lost in a time-dependent manner without affecting the epimerase activity. Proteolysis under identical conditions in the presence of 6.7 mM galactose or fructose leads to reversal of this protection - epimerase activity is completely lost whereas mutarotase activity is 90% protected [Brahma 2004]
Renaturation in Kluyveromyces marxianus: denaturation in presence of 8 M urea. Dilution of the denaturant by sodium phosphate buffer, 20 mM, pH 7.0, containing 1 mM NAD+ recovers the activity to the extent of 80-100% [Bhattacharyya 1993]
Names used in Kluyveromyces marxianus: UDP-galactose 4-epimerase [Brahma 2009]

Protein in Thermus thermophilus: strains HB8 and HB27, gene galE [Niou 2009]; F6DEY6 [Beerens 2015]
Reaction and mechanism in Thermus thermophilus: UDP-alpha-D-glucose = UDP-alpha-D-galactose (reaction mechanism, overview) [Beerens 2015]
Natural substrates and products in Thermus thermophilus: both enzymatic activities, as uridine diphosphate-galactose-4'-epimerase and UDP-N-acetylglucosamine-4'-epimerase, reveal that enzyme from Thermus thermophilus HB8 show dual functions for catalyzing conversion of UDP-glucose to UDP-galactose and between their N-acetylated forms [Niou 2009]; UDP-alpha-D-glucose <=> UDP-alpha-D-galactose (the enzyme catalyzes the conversion of UDP-galactose to UDP-glucose, an important biochemical step in exopolysaccharide synthesis) [Niou 2009]; UDP-galactose <=> UDP-glucose [Niou 2009]; UDP-glucose <=> UDP-galactose [Beerens 2015]
Substrates and products in Thermus thermophilus: UDP-alpha-D-glucose <=> UDP-alpha-D-galactose [Niou 2009]; UDP-N-acetylgalactosamine -> UDP-N-acetylglucosamine [Niou 2009]
Cofactors in Thermus thermophilus: NAD+ [Niou 2009]; NAD+ (bound to the enzyme via GxxGxxG motif) [Niou 2009]
Metals and ions in Thermus thermophilus: MgCl2 (is included in assay medium) [Niou 2009]
KM in Thermus thermophilus: 0.258 mM for UDP-galactose (pH 8.9, 50°C, recombinant GalE) [Niou 2009]; 0.258 mM for UDP-galactose (recombinant enzyme, 100 mM glycine-NaOH (pH 8.9), 4 mM UDP-galactose, 1 mM beta-NAD+, 8.3 mM MgCl2, and 5.4 U of UDP-glucose dehydrogenase) [Niou 2009]
kcat in Thermus thermophilus: 55.32 s-1 for UDP-galactose (pH 8.9, 50°C, recombinant GalE) [Niou 2009]; 199.1 s-1 for UDP-galactose (recombinant enzyme, 100 mM glycine-NaOH (pH 8.9), 4 mM UDP-galactose, 1 mM beta-NAD+, 8.3 mM MgCl2, and 5.4 U of UDP-glucose dehydrogenase) [Niou 2009]
kcat/KM in Thermus thermophilus: 0.78 mM-1 s-1 for UDP-galactose (recombinant enzyme, 100 mM glycine-NaOH (pH 8.9), 4 mM UDP-galactose, 1 mM beta-NAD+, 8.3 mM MgCl2, and 5.4 U of UDP-glucose dehydrogenase) [Niou 2009]; 214.4 mM-1 s-1 for UDP-galactose (pH 8.9, 50°C, recombinant GalE) [Niou 2009]
Function in Thermus thermophilus: physiological function (enzyme catalyzes the conversion of UDP-galactose to UDP-glucose, an important biochemical step in exopolysaccharide synthesis, gene is important to biofilm formation because of its involvement in epimerizing UDP-galactose and UDP-N-acetylgalactosamine for exopolysaccharide biosynthesis) [Niou 2009]; physiological function (galE gene is important to biofilm formation because of its involvement in epimerizing UDP-galactose and UDP-N-acetylgalactosamine for exopolysaccharide biosynthesis) [Niou 2009]; evolution (UDP-Gal 4-epimerases and the other GalE-like UDP-sugar 4-epimerases belong to the short-chain dehydrogenase/reductase (SDR) superfamily of proteins. Classification of UDP-hexose 4-epimerases into three groups with distinct substrate promiscuity. Group 1 contains the 4-epimerases that exhibit a strong preference for non-acetylated substrates (such as Escherichia coli enzyme eGalE), group 2 members can epimerize both non-acetylated and N-acetylated substrates equally well (such as the human enzyme hGalE), and group 3 epimerases are very specific for N-acetylated substrates (like the WbpP from Pseudomonas aeruginosa)) [Beerens 2015]; metabolism (UDP-sugar 4-epimerase (GalE) is one of enzymes in the Leloir pathway) [Beerens 2015]; comparison of the hexagonal box model of sugar-binding pockeets of several GalE enzymes [Beerens 2015]; physiological function (UDP-galactose 4-epimerase is important for the biosynthesis of polysaccharide structures) [Beerens 2015]
Expression in Thermus thermophilus: up-regulated (overexpression in Thermus thermophilus HB27 leads to an increased capacity of biofilm production) [Niou 2009]
Subunits in Thermus thermophilus: homodimer [Niou 2009]
Molecular weight in Thermus thermophilus: 35000 Da (determined by SDS-PAGE and MALDI-TOF mass spectrometry) [Niou 2009]
pH optimum in Thermus thermophilus: 9 [Niou 2009]; 9 (recombinant enzyme) [Niou 2009]
Temperature optimum in Thermus thermophilus: 50 °C [Niou 2009]; 50 °C (recombinant enzyme) [Niou 2009]
Thermal stability in Thermus thermophilus: 80 °C (purified recombinant enzyme, 30 min, loss of 78% activity) [Niou 2009]; 80 °C (treatment at 80°C for 30 min reduces the enzyme activity by 78%) [Niou 2009]; 90 °C (enzyme is stable at 90°C, after incubating at this temperature for 10 min, 90% of the enzymatic activity remains) [Niou 2009]; 90 °C (purified recombinant enzyme, 10 min, loss of 10% activity) [Niou 2009]
Cloning in Thermus thermophilus: expression of the enzyme obtained from HB8 strain in Escherichia coli as His-tagged protein [Niou 2009]; recombinant enzyme overexpression in Thermus thermophilus strain HB27 to an increased capacity of biofilm production, expression of His-tagged enzyme [Niou 2009]
Purification in Thermus thermophilus: by using nickel-NTA affinity chromatography [Niou 2009]; recombinant His-tagged enzyme by nickel affinity chromatography [Niou 2009]
Names used in Thermus thermophilus: GalE [Niou 2009, Beerens 2015]; UDP-galactose-4'-epimerase [Niou 2009]; uridine diphosphate-galactose-4'-epimerase [Niou 2009]; UDP-Gal 4-epimerase [Beerens 2015]; UDP-hexose 4-epimerase [Beerens 2015]; UDP-sugar 4-epimerase [Beerens 2015]; Uridine diphosphate galactose 4-epimerase [Beerens 2015]

Protein in Aspergillus nidulans: gene ugeA [El-Ganiny 2010]; ANIA_04727 (C8VAU8) [Dalrymple 2011, Dalrymple 2013]
Natural substrates and products in Aspergillus nidulans: UDP-alpha-D-glucose <=> UDP-alpha-D-galactose [El-Ganiny 2010]; UDP-alpha-D-glucose <=> UDP-alpha-D-galactose (the NAD+-dependent enzyme is responsible for reversibly inverting the 4-hydroxyl configuration of UDP-alpha-D-galactose to form UDP-alpha-D-glucose) [Dalrymple 2011]; UDP-alpha-D-glucose <=> UDP-alpha-D-galactose (via 4-ketose intermediate) [Dalrymple 2013]
Substrates and products in Aspergillus nidulans: UDP-alpha-D-glucose <=> UDP-alpha-D-galactose [Dalrymple 2011]; UDP-alpha-D-glucose <=> UDP-alpha-D-galactose (via 4-ketose intermediate, UDP-glucose is bound within the active site cleft, substrate binding structure, overview) [Dalrymple 2013]
Cofactors in Aspergillus nidulans: NAD+ (dependent on) [Dalrymple 2011]; NAD+ (bound within the active site cleft, binding structure, overview) [Dalrymple 2013]
Inhibitors (-) in Aspergillus nidulans: UDP-N-acetylgalactosamine (competitive, binding study) [Dalrymple 2013]; UDP-N-acetylglucosamine (competitive, binding study) [Dalrymple 2013]
KM in Aspergillus nidulans: kinetic analyis of wild-type and mutant enzymes, overview [Dalrymple 2013]; 0.06 mM for UDP-alpha-D-glucose (mutant L320Y, pH 8.5, 25°C) [Dalrymple 2013]; 0.1-1 mM for UDP-alpha-D-glucose (wild-type enzyme, pH 8.5, 25°C) [Dalrymple 2013]
kcat in Aspergillus nidulans: 1.5 s-1 for UDP-alpha-D-glucose (mutant L320Y, pH 8.5, 25°C) [Dalrymple 2013]; 12.8 s-1 for UDP-alpha-D-glucose (wild-type enzyme, pH 8.5, 25°C) [Dalrymple 2013]
kcat/KM in Aspergillus nidulans: 26.8 mM-1 s-1 for UDP-alpha-D-glucose (mutant L320Y, pH 8.5, 25°C) [Dalrymple 2013]; 116.4 mM-1 s-1 for UDP-alpha-D-glucose (wild-type enzyme, pH 8.5, 25°C) [Dalrymple 2013]
Function in Aspergillus nidulans: metabolism (UgeA interconverts UDP-glucose and UDP-galactose and participates in galactose metabolism) [El-Ganiny 2010]; ligand binding structures, docking study, overview [Dalrymple 2013]; physiological function (the enzyme produces the precursor UDP-galactopyranose required for galactofuranose synthesis) [Dalrymple 2013]
Localisation in Aspergillus nidulans: cytoplasm [El-Ganiny 2010]
Source tissue in Aspergillus nidulans: conidium [El-Ganiny 2010]; hypha [El-Ganiny 2010]
Variants in Aspergillus nidulans: a ugeADELTA knockout strain is viable, but has defects including wide, slow growing, highly branched hyphae and reduced conidiation. ugeADELTA colonies have substantially reduced sporulation but normal spore viability. Conidia of the ugeADELTA strain can not form colonies on galactose as a sole carbon source, however they produced short, multinucleate germlings, suggesting they ceased to grow from starvation [El-Ganiny 2010]; K160V (site-directed mutagenesis of the key residue responsible for anchoring of the co-factor, inactive mutant) [Dalrymple 2013]; L320C (site-directed mutagenesis of a gate-keeper residue, the L320C mutant enzyme is also active in UDPGlcpNAc/UDP-GalpNAc interconversion) [Dalrymple 2013]; L320Y (site-directed mutagenesis of a gate-keeper residue, the L320Y mutant enzyme is not active in UDPGlcpNAc/UDP-GalpNAc interconversion) [Dalrymple 2013]; Y156F (site-directed mutagenesis of the key residue serving as the active site base, inactive mutant) [Dalrymple 2013]
Subunits in Aspergillus nidulans: x * 40600, recombinant plasmid-expressed UgeA, SDS-PAGE [El-Ganiny 2010]; x * 40600 [Dalrymple 2013]
Molecular weight in Aspergillus nidulans: 40600 Da (x * 40600, recombinant plasmid-expressed UgeA, SDS-PAGE) [El-Ganiny 2010]; 40600 Da (x * 40600) [Dalrymple 2013]
pH optimum in Aspergillus nidulans: 8.5 (assay at) [Dalrymple 2013]
Temperature optimum in Aspergillus nidulans: 25 °C (assay at) [Dalrymple 2013]
Crystal structure in Aspergillus nidulans: purified recombinant enzyme in complex with UDP-galactose using the microbatch method, 15 mg/ml protein in 25 mM Tris, pH 8, is used with crystallization solution containing 20% w/v PEG 3350, 0.1 M Bis-Tris propane, pH 7.5, and 0.2 M sodium fluoride, 2 weeks, X-ray diffraction structure determination and analysis at 2.4 A resolution [Dalrymple 2011]; purified recombinant His-tagged enzyme, microbatch method, 4°C, mixing of equal volumes of protein and precipitant solution, the latter containing 20% w/v PEG 3350, 0.1 M Bis-Tris propane pH 7.5, 0.2 M sodium fluoride, cryoprotection with 25% glycerol, X-ray diffraction structure determination and analysis at 2.8 A resolution, molecular replacement [Dalrymple 2013]
Cloning in Aspergillus nidulans: gene ugeA, DNA and amino acid sequence determination and analysis, cytoplasmic expression of GFP-tagged UgeA in Aspergillus nidulans from a plasmid under control of the wild-type promoter, expression of N-terminally His-tagged wild-type and mutant enzymes in Escherichia coli [El-Ganiny 2010]; recombinant expression of N-terminally His6-tagged enzyme in Escherichia coli strain BL21-Gold (DE3) [Dalrymple 2011]; expression of N-terminally His6-tagged wild-type and mutant enzymes in Escherichia coli strain BL21-Gold [Dalrymple 2013]
Purification in Aspergillus nidulans: recombinant N-terminally His6-tagged enzyme from Escherichia coli strain BL21-Gold (DE3) [Dalrymple 2011]; recombinant N-terminally His6-tagged wild-type and mutant enzymes from Escherichia coli strain BL21-Gold by nickel affinity chromatography and ultrafiltration [Dalrymple 2013]
Names used in Aspergillus nidulans: UDP-glucose-4-epimerase [El-Ganiny 2010, Dalrymple 2011]; UgeA [El-Ganiny 2010]; GalE [Dalrymple 2011, Dalrymple 2013]; UDP-galactose-4-epimerase [Dalrymple 2011, Dalrymple 2013]

Protein in Hordeum vulgare: UGE1 (Q58IJ6) (L.) [Zhang 2005]
Substrates and products in Hordeum vulgare: UDP-Gal <=> UDP-Glc [Zhang 2005]; UDP-galactose <=> UDP-glucose [Zhang 2005]; UDP-GalNAc -> UDP-GlcNAc [Zhang 2005]; UDP-GalNAc <=> UDP-GlcNAc [Zhang 2005]; UDP-Glc <=> UDP-Gal [Zhang 2005]
Cofactors in Hordeum vulgare: NAD+ (non-covalently bound, required in bacteria) [Zhang 2005]
Activators (+) in Hordeum vulgare: NAD+ (non-covalently bound, released from the enzyme after denaturation with aqueous ethanol. Each enzyme molecule contains one molecule of NAD+) [Zhang 2005]
Inhibitors (-) in Hordeum vulgare: UDP [Zhang 2005]; UMP [Zhang 2005]
Ki in Hordeum vulgare: 0.032 mM for UMP [Zhang 2005]; 0.032 mM for UMP (25°C, pH 8.0) [Zhang 2005]; 0.036 mM for UDP [Zhang 2005]; 0.036 mM for UDP (25°C, pH 8.0) [Zhang 2005]
KM in Hordeum vulgare: 0.04 mM for UDP-Gal [Zhang 2005]; 0.04 mM for UDP-galactose (pH 8.0, 25°C) [Zhang 2005]; 0.055 mM for UDP-Glc [Zhang 2005]; 0.055 mM for UDP-glucose (pH 8.0, 25°C) [Zhang 2005]; 0.16 mM for UDP-GalNAc [Zhang 2005]; 0.16 mM for UDP-GalNAc (pH 8.0, 25°C) [Zhang 2005]; 0.2 mM for UDP-GlcNAc [Zhang 2005]; 0.2 mM for UDP-GlcNAc (pH 8.0, 25°C) [Zhang 2005]
kcat in Hordeum vulgare: 0.07 s-1 for UDP-GlcNAc (25°C, pH 8.0) [Zhang 2005]; 0.12 s-1 for UDP-GalNAc (25°C, pH 8.0) [Zhang 2005]; 11 s-1 for UDP-glucose (25°C, pH 8.0) [Zhang 2005]; 21 s-1 for UDP-galactose (25°C, pH 8.0) [Zhang 2005]
Source tissue in Hordeum vulgare: coleoptile (levels of HvUGE1 mRNA are low in day 1 and day 3 coleoptiles, increases approximately 28fold in day 5 coleoptiles) [Zhang 2005]; leaf (expression of HvUGE1 is highest in leaf tips, rapidly decreases to very low levels in the basal region of the leaves) [Zhang 2005]; root (mRNA levels of HvUGE1 are very high in the maturation zone compared with other regions of the root) [Zhang 2005]
Subunits in Hordeum vulgare: x * 39000, recombinant enzyme, SDS-PAGE [Zhang 2005]; dimer (homodimer, 2 * 39000) [Zhang 2005]
Molecular weight in Hordeum vulgare: 39000 Da (each subunit) [Zhang 2005]; 39000 Da (x * 39000, recombinant enzyme, SDS-PAGE) [Zhang 2005]
pH optimum in Hordeum vulgare: 8-9.5 [Zhang 2005]; 8-9.5 (interconversion of UDP-glucose and UDP-galactose) [Zhang 2005]
Cloning in Hordeum vulgare: expression in Escherichia coli [Zhang 2005]
Names used in Hordeum vulgare: HvUGE1 [Zhang 2005]; HvUGE2 [Zhang 2005]; HvUGE3 [Zhang 2005]; UDP-Gal 4-epimerase [Zhang 2005]; UDP-Glc 4-epimerase [Zhang 2005]; UGE [Zhang 2005]

Protein in Aeromonas hydrophila: studied in [Agarwal 2007, Agarwal 2010]
Natural substrates and products in Aeromonas hydrophila: Leloir pathway of galactose metabolism [Agarwal 2007]; UDP-galactose <=> UDP-glucose [Agarwal 2007]
Substrates and products in Aeromonas hydrophila: UDP-alpha-D-glucose -> UDP-alpha-D-galactose [Agarwal 2010]; UDP-galactose -> UDP-glucose [Agarwal 2010]
Cofactors in Aeromonas hydrophila: NAD+ [Agarwal 2010]
Inhibitors (-) in Aeromonas hydrophila: diethyldicarbonate (almost complete inhibition at 5 mM after 30 min incubation) [Agarwal 2010]
KM in Aeromonas hydrophila: 0.5 mM for UDP-galactose [Agarwal 2007]; 0.5 mM for UDP-galactose (wild type recombinant enzyme, in 20 mM sodium phosphate buffer, pH 8.0, at 25°C) [Agarwal 2010]; 0.8 mM for UDP-galactose (mutant enzyme K153N, in 20 mM sodium phosphate buffer, pH 8.0, at 25°C) [Agarwal 2010]; 1 mM for UDP-galactose (mutant enzyme Y149G, in 20 mM sodium phosphate buffer, pH 8.0, at 25°C) [Agarwal 2010]
kcat in Aeromonas hydrophila: 12.9 s-1 for UDP-galactose [Agarwal 2007]; 0.633 s-1 for UDP-galactose (mutant enzyme K153N, in 20 mM sodium phosphate buffer, pH 8.0, at 25°C) [Agarwal 2010]; 46 s-1 for UDP-galactose (mutant enzyme Y149G, in 20 mM sodium phosphate buffer, pH 8.0, at 25°C) [Agarwal 2010]; 116 s-1 for UDP-galactose (wild type recombinant enzyme, in 20 mM sodium phosphate buffer, pH 8.0, at 25°C) [Agarwal 2010]
kcat/KM in Aeromonas hydrophila: 0.79 mM-1 s-1 for UDP-galactose (mutant enzyme K153N, in 20 mM sodium phosphate buffer, pH 8.0, at 25°C) [Agarwal 2010]; 46 mM-1 s-1 for UDP-galactose (mutant enzyme Y149G, in 20 mM sodium phosphate buffer, pH 8.0, at 25°C) [Agarwal 2010]; 232 mM-1 s-1 for UDP-galactose (wild type recombinant enzyme, in 20 mM sodium phosphate buffer, pH 8.0, at 25°C) [Agarwal 2010]
Function in Aeromonas hydrophila: physiological function (GalE plays a key role in lipopolysaccharide biosynthesis) [Agarwal 2010]
Variants in Aeromonas hydrophila: K153N (the mutation affects the catalytic activity only slightly, however, the NAD+ binding potential is reduced dramatically) [Agarwal 2010]; Y149G (the mutant is completely inactive) [Agarwal 2010]; Y149G/K153N (the mutant is completely inactive) [Agarwal 2010]
Subunits in Aeromonas hydrophila: monomer [Agarwal 2007, Agarwal 2010]
Molecular weight in Aeromonas hydrophila: 37000 Da (MALDI-TOF MS) [Agarwal 2007]; 38270 Da (MALDI-TOF MS) [Agarwal 2007]
pH optimum in Aeromonas hydrophila: 7 [Agarwal 2007]; 8-9 [Agarwal 2007]
pH range in Aeromonas hydrophila: 3-10 [Agarwal 2007]
Temperature optimum in Aeromonas hydrophila: 37 °C [Agarwal 2007]
Temperature range in Aeromonas hydrophila: 25-45 °C [Agarwal 2007]
Thermal stability in Aeromonas hydrophila: 47 °C (the melting temperature of the recombinant enzyme is at 47°C) [Agarwal 2010]
Organic solvents in Aeromonas hydrophila: diethyldicarbonate (incubation of the recombinant His6-tagged protein with increasing concentrations of diethyldicarbonate (1.0-5.0 mM) results in a time-dependent loss of activity) [Agarwal 2010]; Glycerol (the use of glycerol as a cosolvent enhances the GalE thermostability significantly. The enzyme in 50% glycerol can retain 90% of its activity, whereas only 20% activity is observed for the identically treated control enzyme) [Agarwal 2010]
Cloning in Aeromonas hydrophila: expression in Escherichia coli [Agarwal 2007]
Purification in Aeromonas hydrophila: DEAE-Sepharose anion exchange chromatography [Agarwal 2007]; Ni2+-NTA affinity chromatography [Agarwal 2007]
Application in Aeromonas hydrophila: medicine (drug design) [Agarwal 2007]
Names used in Aeromonas hydrophila: 6xHis-rGalE [Agarwal 2007]; GalE [Agarwal 2007, Agarwal 2010]; rGalE [Agarwal 2007]; UDP-galactose 4-epimerase [Agarwal 2007]; UDP-galactose 4'-epimerase [Agarwal 2010]

Protein in Bos taurus: studied in [Geren 1977a, Geren 1977b, Gabrial 1975]; enzyme exists in two distinct forms [Ray 1973]
Substrates and products in Bos taurus: UDP-galactose -> UDP-glucose [Geren 1977a, Geren 1977b, Gabrial 1975, Ray 1973]
Cofactors in Bos taurus: NAD+ (Km: 0.29 mM for the thyroid enzyme) [Geren 1977b]; NAD+ (absolute requirement for NAD+. Km: 0.27 mM for the liver enzyme, Km: 0.28 mM for the mammary enzyme) [Geren 1977b]; NAD+ [Gabrial 1975]
Activators (+) in Bos taurus: Galactose 1-phosphate (activation of minor enzyme form, no effect on major enzyme form) [Ray 1973]; galactose 6-phosphate (activation of minor enzyme form) [Ray 1973]
Inhibitors (-) in Bos taurus: 2-Hydroxy-5-nitrobenzyl bromide (a combination of NAD+ and UDP protects against modification) [Geren 1977a]; NADH [Geren 1977a, Gabrial 1975]; NEM [Geren 1977a]; p-hydroxymercuribenzoate [Geren 1977a]; Showdomycin [Geren 1977a]; 5'-UMP [Gabrial 1975]; 5'-UMP (strong, competitive) [Ray 1973]; galactose 6-phosphate (activation of the minor enzyme form) [Ray 1973]; glucose 1-phosphate (partial inhibition of minor enzyme form, no effect on major enzyme form) [Ray 1973]
KM in Bos taurus: 0.0083 mM for UDPgalactose (mammary enzyme) [Geren 1977b]; 0.017 mM for UDPgalactose (liver enzyme) [Geren 1977b]
Specific activity in Bos taurus: 66 µmol/min/mg (liver) [Geren 1977b]; 210 µmol/min/mg (mammary) [Geren 1977b]
Source tissue in Bos taurus: liver [Geren 1977a, Geren 1977b, Gabrial 1975]; mammary gland [Geren 1977a, Geren 1977b]; thyroid gland [Geren 1977a]
Subunits in Bos taurus: monomer (2 * 36700, SDS-PAGE) [Geren 1977b]; monomer (2 * 37100, SDS-PAGE) [Geren 1977b]
Molecular weight in Bos taurus: 36700 Da (2 * 36700, SDS-PAGE) [Geren 1977b]; 37100 Da (2 * 37100, SDS-PAGE) [Geren 1977b]; 40000 Da (mammary and liver enzyme, gel filtration) [Geren 1977b]
Thermal stability in Bos taurus: 24 °C (2 h, stable in presence of 1% bovine serum albumin, 0.5 mM dithiothreitol or 1 mM mercaptoethanol) [Geren 1977b]
Stability in Bos taurus: unstable in absence of mercaptoethanol or dithiothreitol [Geren 1977a]; uridine nucleotides provide almost total protection against the apparent first order inactivation of epimerase by trypsin. NAD+ partially protects against trypsin inactivation [Geren 1977a]; glycerol is required for stability to freezing and thawing [Geren 1977b]
Storage in Bos taurus: -20°C, dilute solutions of highly purified liver or mammary enzyme are very stable in the presence of 20 to 200 mM potassium phosphate, 20% glycerol, 1 mM mercaptoethanol, at pH 7.6, 10% loss of activity after 6 months [Geren 1977b]; 4°C, dilute solutions of highly purified liver or mammary enzyme are very stable in the presence of 20 to 200 mM potassium phosphate, 20% glycerol, 1 mM mercaptoethanol, at pH 7.6 [Geren 1977b]

Protein in Streptococcus pneumoniae: galE-1 (A0A0H2UQY4), galE-2 (A0A0H2URG4) [Chen 2018]
Natural substrates and products in Streptococcus pneumoniae: UDP-glucose <=> UDP-galactose [Chen 2018]
Substrates and products in Streptococcus pneumoniae: two genes, galEsp1 and galEsp2, are responsible for galactose metabolism in pathogenic Streptococcus pneumoniae TIGR4. Both GalESp1 and GalESp2 catalyze the epimerization of UDP-Glc/UDP-Gal, but only GalESp2 catalyzes the epimerization of UDP-GlcNAc/UDP-GalNAc, EC 5.1.3.7. Enzyme GalESp2 has a 3fold higher epimerase activity toward UDP-Glc/UDP-Gal than GalESp1. GalESp2 can convert both UDP-Glc/UDP-Gal and UDP-GlcNAc/UDP-GalNAc with conversion ratios of 29% and 28% for the UDP-Glc and UDP-GlcNAc substrates [Chen 2018]; two genes, galEsp1 and galEsp2, are responsible for galactose metabolism in pathogenic Streptococcus pneumoniae TIGR4. Both GalESp1 and GalESp2 catalyze the epimerization of UDP-Glc/UDP-Gal, but only GalESp2 catalyzes the epimerization of UDP-GlcNAc/UDP-GalNAc. Enzyme GalESp2 has a 3fold higher epimerase activity toward UDP-Glc/UDP-Gal than GalESp1. GalESp1 can use only UDP-Glc and UDP-Gal as substrates, and its conversion ratios are 30% and 10%, respectively [Chen 2018]
Cofactors in Streptococcus pneumoniae: NAD+ (the N-terminal domain harbors the conserved sequence GxxGxxG forming a modified Rossmann-fold involved in binding of the cofactor NAD+) [Chen 2018]
Specific activity in Streptococcus pneumoniae: 0.0054 µmol/min/mg (purified recombinant enzyme GalESp1, pH 8.0, 37°C, substrate UDP-Glc) [Chen 2018]; 0.0183 µmol/min/mg (purified recombinant enzyme GalESp2, pH 8.0, 37°C, substrate UDP-Glc) [Chen 2018]
Function in Streptococcus pneumoniae: evolution (UDP-hexose 4-epimerases belong to the superfamily of short-chain/reductase having two-domain structure. The N-terminal domain with conserved sequence GxxGxxG forms a modified Rossmann-fold and is involved in binding of the cofactor NAD+, whereas a smaller domain with conserved sequence YxxxK is involved in substrate binding. Both functional motifs conserved in the SDR superfamily members are identified in GalESp1 and GalESp2. Based on its substrate specificity, GalEs can be divided into three groups. Group 1 epimerases strongly prefer non-acetylated substrates (UDP-Glc/Gal), with a corresponding Y300 residue. Group 2 epimerases can epimerize both acetylated (UDP-GlcNAc/GalNAc) and non-acetylated substrates. Group 3 epimerases show a strong preference for acetylated substrates with a corresponding G86 residue. GalESp1 is a group 1 enzyme, GalE enzymes belonging to group 1 contain LSYNHL or KSYNNY in the amino acid sequences) [Chen 2018]; evolution (UDP-hexose 4-epimerases belong to the superfamily of short-chain/reductase having two-domain structure. The N-terminal domain with conserved sequence GxxGxxG forms a modified Rossmann-fold and is involved in binding of the cofactor NAD+, whereas a smaller domain with conserved sequence YxxxK is involved in substrate binding. Both functional motifs conserved in the SDR superfamily members are identified in GalESp1 and GalESp2. Based on its substrate specificity, GalEs can be divided into three groups. Group 1 epimerases strongly prefer non-acetylated substrates (UDP-Glc/Gal), with a corresponding Y300 residue. Group 2 epimerases can epimerize both acetylated (UDP-GlcNAc/GalNAc) and non-acetylated substrates. Group 3 epimerases show a strong preference for acetylated substrates with a corresponding G86 residue. GalESp2 is a group2 enzyme, GalE enzymes belonging to group 2 contain KSYNNC) [Chen 2018]; the Lys86 residue plays a critical role in the activity and substrate specificity of GalESp2 [Chen 2018]; physiological function (UDP-galactose 4-epimerase (GalE) is an essential enzyme involved in polysaccharide synthesis. GalE is a key enzyme for the processes of eukaryotic and prokaryotic protein glycosylation and the production or secretion of virulence factors in many bacterial pathogens. It is an important virulence factor in many bacterial pathogens. The two genes, galEsp1 and galEsp2, are responsible for galactose metabolism in pathogenic Streptococcus pneumoniae TIGR4. Both GalESp1 and GalESp2 catalyze the epimerization of UDP-Glc/UDP-Gal, but only GalESp2 catalyzes the epimerization of UDP-GlcNAc/UDP-GalNAc, EC 5.1.3.7. Enzyme GalESp2 has a 3fold higher epimerase activity toward UDP-Glc/UDP-Gal than GalESp1) [Chen 2018]
Function in Streptococcus pneumoniae: physiological function (UDP-galactose 4-epimerase (GalE) is an essential enzyme involved in polysaccharide synthesis. GalE is a key enzyme for the processes of eukaryotic and prokaryotic protein glycosylation and the production or secretion of virulence factors in many bacterial pathogens. It is an important virulence factor in many bacterial pathogens. The two genes, galEsp1 and galEsp2, are responsible for galactose metabolism in pathogenic Streptococcus pneumoniae TIGR4. Both GalESp1 and GalESp2 catalyze the epimerization of UDP-Glc/UDP-Gal, but only GalESp2 catalyzes the epimerization of UDP-GlcNAc/UDP-GalNAc. Enzyme GalESp2 has a 3fold higher epimerase activity toward UDP-Glc/UDP-Gal than GalESp1) [Chen 2018]
Variants in Streptococcus pneumoniae: C300Y (site-directed mutagenesis, the mutation results in decreased activity toward UDP-GlcNAc and UDP-GalNAc) [Chen 2018]; K86G (site-directed mutagenesis, the mutation abolishes the ability of the enzyme to transform UDP-Glc/UDP-Gal completely) [Chen 2018]
Subunits in Streptococcus pneumoniae: x * 38000, about, recombinant His-tagged enzyme, SDS-PAGE [Chen 2018]
pH optimum in Streptococcus pneumoniae: 8 (assay at) [Chen 2018]
Temperature optimum in Streptococcus pneumoniae: 37 °C (assay at) [Chen 2018]
Thermal stability in Streptococcus pneumoniae: 30-70 °C (GalESp2, pH 8.0, stable at) [Chen 2018]
Cloning in Streptococcus pneumoniae: gene galE-1, sequence comparisons, recombinant expression of His-tagged enzyme in Escherichia coli strain BL21(DE3) [Chen 2018]; gene galEsp2 or galE-2, sequence comparisons, recombinant expression of His-tagged wild-type and mutant enzymes in Escherichia coli strain BL21(DE3) [Chen 2018]
Purification in Streptococcus pneumoniae: recombinant His-tagged enzyme from Escherichia coli strain BL21(DE3) by nickel affinity chromatography to homogeneity [Chen 2018]; recombinant His-tagged wild-type and mutant enzymes from Escherichia coli strain BL21(DE3) by nickel affinity chromatography to homogeneity [Chen 2018]
Names used in Streptococcus pneumoniae: GalE [Chen 2018]; galE-1 [Chen 2018]; galE-2 [Chen 2018]; GalESp1 [Chen 2018]; GalESp2 [Chen 2018]; cf. EC 5.1.3.7 [Chen 2018]; UDP-galactose 4-epimerase [Chen 2018]

References:
[Geren 1977a] Geren, C.R.; Geren, L.M.; Ebner, K.E. Inhibition and inactivation of bovine mammary and liver UDP-galactose-4-epimerase (1977), J. Biol. Chem., 252, 2089-2094.
[Geren 1977b] Geren, C.R.; Ebner, K.E. Purification and characterization of UDP-galactose-4-epimerase from bovine tissues (1977), J. Biol. Chem., 252, 2082-2088.
[Gabrial 1975] Gabrial, O.; Kalckar, H.M.; Darrow, R.A. UDP-galactose-4-epimerase (1975), ubunit enzymes: biochemistry and function (Ebner, K. B., ed.), 2, 85-135.
[Ray 1973] Ray, M.; Bhaduri, A. Two forms of UDPglucose-4-epimerase from mammalian liver (1973), Biochim. Biophys. Acta, 302, 129-134.
[Ray 1992] Ray, S.; Ali, E.; Bhaduri, A. Microenvironment at the substrate subsite of the active site of UDPglucose 4-epimerase from Kluyveromyces fragilis using a fluorescent analog of UMP (1992), Indian J. Biochem. Biophys., 29, 209-213.
[Bhattacharyya 1993] Bhattacharyya, D. Reversible folding of UDP-galactose-4-epimerase from yeast Kluyveromyces fragilis (1993), Biochemistry, 32, 9726-9734.
[Mukherji 1992] Mukherji, S.; Bhaduri, A. An essential histidine residue for the activity of UDPglucose 4-epimerase from Kluyveromyces fragilis (1992), J. Biol. Chem., 267, 11709-11713.
[Majumdar 1998] Majumdar, S.; Bhattacharjee, H.; Bhattacharyya, D.; Bhaduri, A. UDP-galactose 4-epimerase from Kluyveromyces fragilis: reconstitution of holoenzyme structure after dissociation with parachloromercuribenzoate (1998), Eur. J. Biochem., 257, 427-433.
[Brahma 2004] Brahma, A.; Bhattacharyya, D. UDP-galactose 4-epimerase from Kluyveromyces fragilis. Evidence for independent mutarotation site (2004), Eur. J. Biochem., 271, 58-68.
[Zhang 2005] Zhang, Q.; Hrmova, M.; Shirley, N.J.; Lahnstein, J.; Fincher, G.B. Gene expression patterns and catalytic properties of UDP-D-glucose 4-epimerases from barley (Hordeum vulgare L.) (2005), Biochem. J., 394, 115-124.
[Nayar 2004] Nayar, S.; Brahma, A.; Barat, B.; Bhattacharyya, D. UDP-galactose 4-epimerase from Kluyveromyces fragilis: analysis of its hysteretic behavior during catalysis (2004), Biochemistry, 43, 10212-10223.
[Agarwal 2007] Agarwal, S.; Gopal, K.; Upadhyaya, T.; Dixit, A. Biochemical and functional characterization of UDP-galactose 4-epimerase from Aeromonas hydrophila (2007), Biochim. Biophys. Acta, 1774, 828-837.
[Niou 2009] Niou, Y.K.; Wu, W.L.; Lin, L.C.; Yu, M.S.; Shu, H.Y.; Yang, H.H.; Lin, G.H. Role of galE on biofilm formation by Thermus spp. (2009), Biochem. Biophys. Res. Commun., 390, 313-318.
[Brahma 2009] Brahma, A.; Banerjee, N.; Bhattacharyya, D. UDP-galactose 4-epimerase from Kluyveromyces fragilis - catalytic sites of the homodimeric enzyme are functional and regulated (2009), FEBS J., 276, 6725-6740.
[El-Ganiny 2010] El-Ganiny, A.M.; Sheoran, I.; Sanders, D.A.; Kaminskyj, S.G. Aspergillus nidulans UDP-glucose-4-epimerase UgeA has multiple roles in wall architecture, hyphal morphogenesis, and asexual development (2010), Fungal Genet. Biol., 47, 629-635.
[Agarwal 2010] Agarwal, S.; Mishra, N.; Agarwal, S.; Dixit, A. Characterization of the active site and coenzyme binding pocket of the monomeric UDP-galactose 4'-epimerase of Aeromonas hydrophila (2010), BMB Rep., 43, 419-426.
[Dalrymple 2011] Dalrymple, S.A.; Sheoran, I.; Kaminskyj, S.G.; Sanders, D.A. Preliminary X-ray crystallographic studies of UDP-glucose-4-epimerase from Aspergillus nidulans (2011), Acta Crystallogr. Sect. F, 67, 885-887.
[Dalrymple 2013] Dalrymple, S.A.; Ko, J.; Sheoran, I.; Kaminskyj, S.G.; Sanders, D.A. Elucidation of substrate specificity in Aspergillus nidulans UDP-galactose-4-epimerase (2013), PLoS ONE, 8, e76803.
[Chen 2018] Chen, L.L.; Han, D.L.; Zhai, Y.F.; Wang, J.H.; Wang, Y.F.; Chen, M. Characterization and mutational analysis of two UDP-galactose 4-epimerases in Streptococcus pneumoniae TIGR4 (2018), Biochemistry (Moscow), 83, 37-44 .
[Beerens 2015] Beerens, K.; Soetaert, W.; Desmet, T. UDP-hexose 4-epimerases a view on structure, mechanism and substrate specificity (2015), Carbohydr. Res., 414, 8-14 .